Methapyrilene
Rattus norvegicus, Comparative Toxicogenomics Database, MeSH D008701

Methapyrilene results in decreased expression of mRNA:
- Aadat, Aass, Abca1, Abcb1a, Abcd3, Abce1, Abhd6, Ablim3, Acaca, Acad11, Acad9, Acadsb, Acadvl, Acat1, Acbd5, Aco1, Acot12, Acot2, Acsm5, Acy3, Coq8a, Adcy10, Adgrg2, Adgrl2, Adhfe1, Adpgk, Aff4, Afmid, Agpat3, Ahcyl1, Aifm1, Aig1, Ak3, Akap9, Akr1c14, Akr1d1, Alas1, Aldh1a1, Aldh3a2, Aldh4a1, Aldh6a1, Aldh9a1, Alg11, Alg14, Als2cl, Amz2, Ankh, Ankrd42, Ankrd44, Anks4b, Aox1, Ap1g1, Apob, Arcn1, Arfgef1, Arfrp1, Arg1, Arhgap1, Arhgef2, Arl6ip1, Armcx1, Armcx3, Arrdc4, Arsb, Ascc3, Ash1l, Ash2l, Asns, Ass1, Ate1, Atf6, Atg4c, Atp11a, B3galnt1, B4galnt1, Bbox1, Bbs2, Bbs5, Bckdk, Bcl2l2, Bcl6, Bet1, Bhlha15, Bhmt2, Bloc1s6, Bltp3b, Bphl, Bpnt2, Brcc3, Brd8, Btg2, Cald1, Caprin1, Cast, Cat, Cblb, Ccar1, Ccdc112, Ccdc127, Ccdc47, Ccdc68, Ccdc97, Ccnq, Cd14, Cd2bp2, Cd36, Cd99l2, Cdc37l1, Cdh2, Cdk10, Cdo1, Ceacam1, Cebpd, Cebpg, Celf1, Cep152, Cfl2, Cgnl1, Chac1, Champ1, Chmp1b, Chmp2a, Cirbp, Cited2, Ckap4, Clcc1, Clcn3, Cldn1, Cldn2, Clip1, Cln5, Clpx, Cmbl, Cndp1, Cndp2, Cnot1, Cnot6l, Cnp, Coa5, Coasy, Cobll1, Cog7, Commd5, Copb1, Copg1, Cops7a, Cpd, Cpn1, Cpne3, Cpne8 (PMID 30467583)
- Cpox, Cpped1, Cps1, Crb3, Crebbp, Crebzf, Crot, Csad, Cstf2t, Ctsc, Cyb5a, Cyp1a1, Cyp20a1, Cyp27a1, Cyp2e1, Cyp2f4, Cyp2j3, Cyp2j4, Cyp4a3, Cyp4v3, Cyp7a1, Cyp8b1, Daam1, Dag1, Dapk1, Dapk3, Dars1, Dbt, Dcaf11, Dcun1d4, Ddah1, Ddit4, Ddx17, Ddx46, Decr2, Derl1, Dhdds, Dhrs4, Dhtkd1, Dhx32, Dhx36, Diaph3, Dlg1, Dmxl2, Dnajc14, Dnmbp, Dock7, Dock9, Dolk, Dpp8, Dram2, Dsg2, Dtwd2, Dtx3l, Dync1li2, Dyrk2, Ears2, Ebag9, Ece1, Ech1, Echdc3, Eci1, Eci3, Edc3, Edem1, Edem3, Efr3a, Egfr, Ehbp1, Ehhadh, Eid1, Eif1ax, Eif2ak3, Eif4ebp3, Eif4g3, Elk4, Elmo3, Elovl2, Elp2, Emp1, Enc1, Enpp3, Epb41l5, Ephx2, Eprs1, Eps15, Erap1, Erlin1, Erlin2, Errfi1, Etl4, Etnk1, Exoc1, Exoc2, Exosc4, Exosc5, Ezh1, F5, F8a1, Fabp12, Fabp7, Fah, Fahd1, Fam117b, Fam120b, Retreg1, Fam168a, Mims1, Fam8a1, Farp2, Fbxo3, Fbxo8, Fbxo9, Fcho2, Fchsd2, Fdxacb1, Fgf21, Fggy, Fkbp5, Flad1, Flnb, Fmo5, Fndc3a, Fndc3b, Foxp1, Foxred1, Fpgs, Fra10ac1, Ftcd, Fubp3, Fundc2, Fyttd1, G6pc1, Gabpa, Galm, Galnt11, Ganab, Gas2, Gbe1, Gca, Gfm1, Ggcx, Ghitm, Gin1, Gjb2, Gk, Gldc, Glod4, Gls2, Glud1 (PMID 30467583)
- Glyatl2, Glyctk, Glyr1, Gmfb, Gnai1, Gnb5, Gnl3l, Gnpat, Golga4, Golga5, Golim4, Got1, Gpam, Gpc4, Gpcpd1, Gphn, Gpr107, Gpr146, Gpt, Grk6, Gstt3, Gtf2i, Gtf3c2, Gtf3c3, Gtpbp10, Gtpbp2, H1f0, H6pd, Hace1, Hacl1, Hadh, Hadha, Hal, Hcfc2, Hddc3, Hdhd3, Heatr5b, Hectd1, Herc6, Herpud1, Hibadh, Hibch, Hint3, Hipk1, Hipk2, Hirip3, Hjv, Hlcs, Hmbs, Hnf4a, Hnrnpa0, Hnrnpa3, Hnrnpk, Hnrnpr, Hnrnpu, Hook3, Hp1bp3, Hsd17b4, Hsd3b5, Hsd3b7, Hsp90b1, Hspa13, Hspb1, Hycc2, Iars1, Ibtk, Ide, Idh2, Ids, Ifi35, Ifit2, Ifnar1, Ift46, Igfbp1, Igsf11, Ikbkb, Il6st, Inhbe, Insig2, Insr, Ireb2, Irf2bpl, Irf9, Irs2, Itpr1, Itsn2, Ivd, Iws1, Jade1, Kat2b, Kat6a, Kdm6b, Kif16b, Klf15, Klhl2, Klhl24, Klhl7, Klhl9, Krcc1, Krit1, Ktn1, Larp1, Larp4b, Lars1, Lgalsl, Lims2, Lmo4, Lonp2, Lox, Lpin2, Lrp3, Lrp6, Lrpprc, Lsm10, Ltn1, Lyrm2, Mageh1, Magi1, Magi3, Mal2, Man1a1, Man2a1, Manea, Maoa, Map4k3, Map7, Mapk1ip1l, Marchf6, Mark3, Mars1, Mat1a, Mbl2, Mblac1, Mbnl2, Mccc1, Mccc2, Mdfic, Med13l, Melk, Mettl14, Mettl23, Mfn1, Mfsd6, Mga, Mgll, Mical3, Mid1, Mis12, Mlc1, Mllt10 (PMID 30467583)
- Mmachc, Mmadhc, Mmgt1, Mmp15, Mmut, Mrpl51, Mt2, Mta3, Mtarc1, Mtch2, Mtmr4, Mtor, Mtss1, Mttp, Mtus1, Mycbp2, Mylk, Myo1b, Naa30, Nacc2, Nadk, Nadk2, Nags, Nap1l3, Napg, Nat1, Nbr1, Ncoa4, Ncor1, Ndrg2, Ndufaf3, Ndufs1, Nedd4, Nek7, Net1, Nfia, Nfkb1, Nfkbiz, Nfrkb, Nfu1, Ngly1, Nhlrc2, Nipsnap1, Nmi, Nnt, Nqo2, Nr1h3, Nr2c1, Nr3c1, Nr5a2, Nrip1, Nt5dc1, Nt5e, Ntpcr, Nucks1, Nudt12, Nudt4, Nudt6, Nup37, Nus1, Nxpe4, Odf2l, Ogt, Opa1, Optn, Orc3, Pabir1, Pah, Paip1, Pak2, Pald1, Pals2, Pank1, Paox, Tent4b, Papola, Parp9, Pbrm1, Pcca, Pcgf3, Pcgf6, Pck1, Pctp, Pcyox1, Pdcd4, Pdcd6ip, Pdia4, Pdpk1, Pecr, Per2, Pex1, Pex11b, Pex13, Pex2, Pex7, Pfkfb1, Phf14, Phf2, Phgdh, Phyh, Pi4ka, Pip4p2, Pja2, Plce1, Plekha1, Plpp5, Plpp6, Pnpla7, Pnpo, Pnpt1, Poglut2, Plpp3, Ppfibp1, Pphln1, Ppm1b, Ppm1l, Ppp1r15b, Ppp2r5e, Ppp3ca, Ppp3cb, Ppp4r2, Prepl, Prkaa2, Prkar1a, Prkar2a, Prkd3, Prorsd1, Pros1, Prpf4b, Prpf8, Psip1, Psme4, Ptgr2, Ptgr3, Ptpn21, Ptpn3, Ptprf, Ptprg, Ptprj, Ptprk, Pum1, Pura, Pxk, Pxmp4, Qdpr, Rab6a, Rad17, Rad21, Ralbp1, Ralgapa1 (PMID 30467583)
- Ranbp6, Rapgef4, Raph1, Rbbp9, Rbm47, Rbms1, Rbpjl2, Rcbtb1, Rcl1, Rcn1, Rdh14, Rdx, Rell1, Rft1, Rhobtb3, Rig1, Rmnd1, Rnase4, Rnf113a2, Rnf125, Rnf6, Rnf8, Rpn1, Rprm, Rps24, Rraga, Rrbp1, Rtp3, Rtp4, Saa4, Sacm1l, Sall1, Sardh, Scaf8, Scamp1, Scara5, Scoc, Sdc2, Sdr42e1, Sec16b, Sec23a, Sec24a, Sec24b, Sec24c, Sec24d, Sel1l, Selenbp1, Sema3c, Sephs2, Septin10, Septin9, Serinc5, Sesn1, Setd6, Sfxn1, Sgcb, Sgpp1, Sh3bp5, Shprh, Sik2, Slc13a5, Slc16a7, Slc17a5, Slc1a2, Slc20a2, Slc22a23, Slc22a4, Slc25a11, Slc25a13, Slc25a15, Slc25a16, Slc25a17, Slc25a20, Slc25a46, Slc30a9, Slc31a1, Slc33a1, Slc39a14, Slc39a8, Slc41a2, Slc44a1, Slc7a1, Slc7a2, Slk, Smc1a, Smoc1, Snx14, Soat1, Son, Sowahc, Sp1, Spart, Spcs3, Sptbn1, Sptssa, Srbd1, Srek1, Srek1ip1, Sri, Srp54a, Srp72, Srpra, Srrm2, Srsf1, Srsf5, Ssbp1, Ssr3, St3gal6, Stap2, Stat3, Stt3a, Styxl1, Suox, Syvn1, Tada2b, Taf1, Tasp1, Tat, Tbc1d17, Tbccd1, Tbl1x, Tbl1xr1, Tcerg1, Tcf7l2, Tdo2, Tfdp1, Tgoln2, Thnsl2, Thtpa, Tlcd4, Tlk1, Tm9sf1, Tmem106b, Tmem131, Tmem147, Tmem150a, Tmem184c, Tmem209, Cdc50a, Tmem38b, Tmem47, Tmem80, Tmf1, Tmt1a, Tnfsf13, Tnrc6a, Tor1aip2, Tp53inp2, Tpr, Tpst1 (PMID 30467583)
- Trap1, Trim14, Trim2, Trim5, Tyw2, Tshz1, Tsku, Tsn, Tspyl1, Tst, Ttc13, Ttc17, Ttc23, Ttc36, Ttpa, Tut4, Twsg1, Txnip, Tysnd1, U2surp, Uba6, Ube4a, Ubqln2, Ubr1, Ufl1, Uox, Uri1, Usp18, Usp24, Usp8, Usp9x, Uxt, Vamp4, Vamp7, Vldlr, Vma21, Vnn1, Vps13b, Wasl, Wdfy3, Wdr11, Wdr3, Wipi1, Wnk1, Wwc1, Wwp1, Xpot, Yae1, Yme1l1, Zbtb4, Zbtb43, Tut7, Zcchc7, Zfp110, Zfp180, Zfp189, Zfp322a, Zfp354a, Zfp395, Zfp422, Zfp612, Zfp91, Zfyve21, Zranb2, Zscan26 (PMID 30467583)
- Abat, Acadl, Acads, Aldob, Bckdha, Bdh1, Bhmt, Cbs, Clcn4, Cth, Dao, Decr1, Enpp2, Etfdh, Fbp1, Gckr, Gfra1, Grb14, Gstm2, Gulo, Gys2, Hmgcs2, Hpn, Igfals, Kynu, Lgals9, Maob, Mapk14, Mgst3, Mipep, Nfib, Nr2f6, Oplah, P2rx4, Pc, Prtfdc1, RT1-S3, Rxrg, Sult1a1, Upb1 (PMID 16393664)
- A2m, Acaa1a, Amacr, Apoc1, Apoc3, Cpt1a, Cyp2c7, Cyp2d4, Cyp3a23-3a1, Cyp4a1, Fabp1, Fetub, Fga, Mt1a, Obp3, Prkcb, Rdh7, Rup2, Slc10a1, SULT1C1 (PMID 15120968)
- Ca3, Cxcl12, Fasn, Hao2, Scd, Serpina3n, Tf, Tfr2, Thrsp (PMID 28935588)
- Atp5f1b, Hif1a, Hk3, Pgam1, Pklr, Pkm, Slc2a2, Tmem70 (PMID 28903497)
- Dpyd, Dusp6, Fn1, Igfbp3, Psmc1, Rb1, Xdh (PMID 15890375)
- Acox2, Baat, Slco1a1, Slco1b2, Slco2b1 (PMID 28529062)
- Mdm2, Mir99a, Ripk1, Uhmk1 (PMID 22584684)
- Nr1h4, Nr1i2, Nr1i3, Rxra (PMID 17450226)
- Hnf1a, Ppara, Prox1 (PMID 28013212)
- Mir181c, MIR687 (PMID 22363424)
- Rbl2 (PMID 26558467)
- Tsc22d1 (PMID 15089088)

Methapyrilene results in increased expression of mRNA:
- Abhd10, Abhd5, Acat2, Adm, Akip1, Akr1b1, Akr1b15, Alyref, Ampd3, Angptl3, Aopep, Ap1s2, Apoa2, Apoc1, Apom, Bag1, Bambi, Brd2, C4bpa, C4bpb, C6, C8b, C8g, C9, Casp3, Ccdc126, Ccn1, Cd302, Cdca8, Cdt1, Chka, Ckap2, Cks2, Clec1b, Clp1, Col1a2, Csrnp1, Csrp2, Cst3, Cxadr, Cxcl9, Cyp2c13, Cyp2d2, Cyp3a18, Cyp51, Dbi, Depdc7, Dpt, Dusp6, Dynll1, Eed, Eif4e, Epha2, Fabp1, Fam107b, Fam89b, Fosl1, Fst, Gabarapl2, Gadd45b, Ghr, Gmnn, Gsta4, Gstp1, Gtse1, Higd1a, Hras, Idi1, Ier5, Ifitm1, Il1rn, Ing1, Ints6, Itih4, Jpt1, Lipc, Lsm3, Lto1, Lyz2, Map2k3, Map6, Med21, Med4, Mmd, Mpzl1, Mrpl45, Msmo1, Msn, Mthfd2l, Ndufa5, Ninj1, Noct, Npc2, Nphs1, Ntmt1, Nup50, Pard6b, Pbx3, Pcf11, Pdrg1, Cpq, Phlda3, Phyhd1, Plbd1, Plin2, Plk2, Pln, Pmvk, Polr1d, Polr2d, Pon1, Prnp, Oprpn, Pspc1, Ptprs, Rab20, Rab30, Raly, Rarres2, Rassf1, Rbm38, Rcan1, Rcn2, Rere, Rgs2, Rida, Rnd3, Rnf138, Rpl7, Rpp21, Rybp, Sdc1, Sdcbp2, Serpina3c, Serpina6, Serpinb9, Sertad1, Sin3b, Slbp, Slc27a5, Slc7a6os, Snrnp48, Snrpd1, Spink1, Spp2, Sult1c3, Taf1d, Tatdn2, Tek, Tm7sf2 (PMID 30467583)
- Tmsb4x, Tnfrsf12a, Tpm3, Tuba4a, Tubb2a, Tubb4b, Tubb6, Txk, Ube2n, Ube2t, Uqcrh, Vpreb3, Wfdc2 (PMID 30467583)
- Aco1, Apex1, Atf3, Bax, Btg2, Ccnb1, Ccnd1, Ccng1, Cct3, Cdc20, Cdk1, Cdk16, Cdk4, Cdkn1a, Cgref1, Cgrrf1, Cr1l, Cstb, Ctsd, Cxcl10, Ddah1, Ddx21, Dkc1, Dut, Eef1g, Eef2, Eif4ebp1, Ephx1, Fam162a, Fkbp4, Gadd45a, Gas6, Gclc, Gdf15, Grpel1, Gsr, Gss, Gsta2, H2ax, H2az1, Hdc, Hmgb2, Hmox1, Hsf1, Hspa9, Hspb1, Hspe1, Hsph1, Ide, Lgals3, Mcm6, Mdm2, Mgmt, Mt1a, Mt2, Myc, Nap1l1, Npm1, Nqo1, Nrg1, Nupr1, Odc1, Pcna, Phgdh, Psma1, Psma2, Psma4, Psma5, Psma7, Psmb1, Psmb3, Psmb4, Psmb5, Psmc2, Psmc4, Psmc5, Psmd1, Ptp4a1, Pttg1, Rheb, Rpl10, Rpl10a, Rpl13, Rpl15, Rpl17, Rpl23, Rpl6, Rpl7a, Rpl8, Rps15a, Rps19, Rps24, Rps27l, Rps3, Rps4x, Rps7, Rpsa, Selenow, Stmn1, Tat, Timm10b, Timp1, Top2a, Tuba1c, Tyms, Vegfa, Zmat3 (PMID 15890375)
- Abcc2, Anp32a, App, Bex3, Camk2n1, Ccnb2, Ccnl2, Ckap5, Clk1, mt-Co1, Cst12, Ddit4, Enc1, Fgf21, Kifc1, Knstrn, Ngf, Nrbp2, Pck2, Pklr, Pld4, Ppp2r1b, R3hdm2, Rhob, Rprm, Rrp1b, Slc25a19, Socs2, Taok2, Thrsp, Tmem176a, Tpm1, Trib3, Ube2c (PMID 22484513)
- Abcb1a, Abcc3, Asah1, Atosa, Atp8b1, Cd36, Cd68, Col4a1, Ddit4l, Dnajc3, Ftl1, Hprt1, Icam1, Ipo4, Krt18, Krt8, Lpl, Map3k6, Mrps18b, Osmr, Pla2g12a, Psme3, Rhbg, Rplp1, S100a8, Serpine1, Slc39a6, Tagln, Tfrc, Yrdc (PMID 28935588)
- Aldoa, Atp6v1b2, Azin1, Cdc34, Cyld, Gsk3b, Mapk6, Nsfl1c, Pdp1, Ppp1r15a, Ppp1r2, Ppp2r2a, Psmd11, Pvr, Ripk3, Serp1, Slc3a2, Txnrd1, Ywhaz (PMID 16393664)
- Cdca3, Cdkn2c, Cdkn3, Kif11, Mir200a, Mir34a, Ncapd2, Nusap1, Smc2, Txnl4b (PMID 22584684)
- Mir10b, Mir122, Mir149, Mir327, Mir34c, Mir351, Mir410, Mir503, MIR697, MIR704 (PMID 22363424)
- Abcb1b, Abcb4, Akr7a3, Anxa2, Ddit3, Hspa5, Igfbp1, Rps17, Tubb5 (PMID 15120968)
- Fos, Gpx2, Gpx3, Gsta5, Jun, Nfkb2, Prdx2, Prdx3 (PMID 25242409)
- Atf4, Casp12, Casp4, Casp9, Eif2s1 (PMID 17450226)
- Bcat1, Fhl1, Rnd1, Spp1, Tgfb2 (PMID 23558518)
- Mir192, Mir196b, Mir21, Mir210 (PMID 24880025)
- Aldh1a1, Ces2, Tap1 (PMID 21813463)
- Chek1, Mad2l1, Tp53 (PMID 26558467)
- Ccl2, Il1b (PMID 25051504)
- Ddx39a, Ifrd1 (PMID 18619722)
- Abcc4 (PMID 28529062)
- G6pd (PMID 28903497)
- Por (PMID 15089088)

Methapyrilene results in increased expression of protein:
- Ahcy, Akr1d1, Aldh2, Arg1, Ass1, Atp5f1b, Dmgdh, Echs1, Etfb, Fh, Gnmt, Hmgcs2, Hspa8, Hspd1, Ifng, Jpt2, Krt73, Lin7b, Mapk3, Nadk2, Otc, P4hb, Pbld1, Pdxk, Rgn, Uchl3 (PMID 30467583)
- Ccl2, Ccl5, Il12b, Il1a, Il1b, Vcam1, Vegfa (PMID 25051504)
- Cdkn1a, Mki67, Top2a (PMID 26558467)
- Gclc, Hmox1 (PMID 19523481)
- Gpt (PMID 24863736)

Methapyrilene affects the expression of mRNA:
- Mir100, Mir150, Mir192, Mir19a, Mir214, Mir22, Mir222, Mir223, Mir27a, Mir27b, Mir28, Mir30a, Mir30e, Mir31, Mir322, Mir34c, Mir375, Mir674, Mir877, Mir93, Mir99a, Mir99b, Mirlet7b (PMID 24863736)
- Hk1, Myc, Slc2a1 (PMID 28903497)
- Arid1b, Gosr1 (PMID 30467583)

Methapyrilene results in decreased expression of protein:
- Aco2, Actb, Dlat, Eef1g, Hibch, Hspa9, Il1rl1, Mat1a, Mmut, Msn, Ndufs1, Psmc2, Sucla2, Suclg2, Tkt, Trap1 (PMID 30467583)
- Cxcl1, Cxcl10, Il10, Il6, Lep (PMID 25051504)

Methapyrilene results in increased methylation of gene:
- Arhgap44, Brd8, Cpne4, Cracd, Itk, Nwd2, Pcsk2, Qrfprl, Rexo1, Snrnp40, Zscan5b (PMID 26431795)

Methapyrilene results in increased expression of mRNA alternative form:
- Mir200a, Mir200c, Mir30c1, Mir337, Mir879, Mirlet7c-1 (PMID 22363424)

Methapyrilene affects the expression of protein:
- Bckdha, Krt18, Krt8 (PMID 30467583)
- Ccl2 (PMID 25051504)

Methapyrilene results in increased activity of protein:
- Casp3 (PMID 19523481)
- Gpt (PMID 28529062)

Methapyrilene results in decreased methylation of gene:
- Eif4g3, Plce1 (PMID 26431795)

Methapyrilene results in decreased expression of mRNA alternative form:
- Mir30a, MIR744 (PMID 22363424)

Methapyrilene results in increased cleavage of protein:
- Casp3 (PMID 26558467)

Methapyrilene results in decreased activity of protein:
- Cyp2c11 (PMID 9928682)

Methapyrilene results in increased phosphorylation of protein:
- Mdm2 (PMID 26558467)

Interactions in context:
- [Diethylnitrosamine co-treated with Methapyrilene] results in decreased expression of ATP5F1B protein (PMID 28903497)
- [Diethylnitrosamine co-treated with Methapyrilene] results in increased expression of G6PD protein (PMID 28903497)
- [Diethylnitrosamine co-treated with Methapyrilene] results in increased expression of SLC2A1 protein (PMID 28903497)
- [Diethylnitrosamine co-treated with Methapyrilene] results in decreased expression of TMEM70 protein (PMID 28903497)

Effects on cell and tissue processes:
- Methapyrilene results in increased alkaline phosphatase activity, in Serum (PMID 28529062)
- Methapyrilene results in increased apoptotic process, in Liver (PMID 26558467)
- Methapyrilene results in increased cell death, in Hepatocytes, Cell Line (PMID 28552552)
- Nifedipine inhibits the reaction [Methapyrilene results in increased cell death], in Hepatocytes, Cell Line (PMID 28552552)
- Methapyrilene results in increased cell population proliferation, in Bile Ducts (PMID 26558467, 28529062)
- Methapyrilene results in increased cell population proliferation, in Hepatocytes (PMID 28529062)
- Methapyrilene results in increased detection of oxidative stress, in Liver (PMID 24486436)
- Methapyrilene results in increased histone H3-K9 deacetylation, in Liver (PMID 28013212)
- Methapyrilene affects inflammatory response, in Liver (PMID 22363424)
- Methapyrilene results in decreased iron ion homeostasis, in Liver (PMID 28935588)
- [Methapyrilene results in decreased iron ion homeostasis] which results in increased abundance of Iron, in Liver (PMID 28935588)
- Methapyrilene results in increased L-aspartate:2-oxoglutarate aminotransferase activity, in Serum (PMID 28529062)
- Methapyrilene results in increased leukocyte migration involved in inflammatory response, in Liver (PMID 28529062)
- Methapyrilene affects mitotic cell cycle, in Liver (PMID 26558467)
- Dithiothreitol inhibits the reaction [Methapyrilene results in increased phospholipid biosynthetic process], in Hepatocytes, Cell Line (PMID 28552552)
- Methapyrilene results in increased phospholipid biosynthetic process, in Pancreas, Cell Line, Tumor (PMID 28552552)
- Methapyrilene results in increased phospholipid biosynthetic process, in Hepatocytes, Cell Line (PMID 28552552)
- Nifedipine promotes the reaction [Methapyrilene results in increased phospholipid biosynthetic process], in Hepatocytes, Cell Line (PMID 28552552)
- Methapyrilene affects positive regulation of necrotic cell death, in Liver (PMID 22363424)
